MNXR178839: TRANS-RXNAVI-26524.ce.brachyexp.CPD-10224_CPD-10224

Reaction: PMF [side 1] + kanosamine [side 1] = PMF [side 2] + kanosamine [side 2]
Mass and charge balanced. Transport between compartments.
Compounds:
- PMF (MNXM01; mnx:PMF), H, charge 1, SMILES [H+]
- kanosamine (MNXM1370350; chebi:72732), C6H14NO5, charge 1, SMILES [NH3+][C@H]1[C@H](O)[C@@H](CO)OC(O)[C@@H]1O

The same reaction in each source database:
- ModelSEED rxn29552 (TRANS-RXNAVI-26524.ce.brachyexp.CPD-10224_CPD-10224): H+ [outside] + Kanosamine [outside] = H+ [inside] + Kanosamine [inside]
